Organism: Bos taurus
Source: CORUM 5.0

Subunits:
1. CSNK2A2
2. CSNK2B

Complex: Casein kinase II (beta-dimer, alpha'-dimer)